Glutathione S-transferase kappa 1 (gene GSTK1, UniProt Q9Y2Q3, HMDBP00813, locus 7q34); also called GST 13-13, GST class-kappa, GSTK1-1, Glutathione S-transferase subunit 13, hGSTK1

Organism: Homo sapiens
Type: enzyme
EC: 2.5.1.18
Location: Peroxisome
General function: Involved in protein disulfide oxidoreductase activity
Specific function: Significant glutathione conjugating activity is found only with the model substrate, 1-chloro-2,4-dinitrobenzene (CDNB).
Domains: DSBA (PF01323)

Reactions
RX+Glutathione = HX+R-S-glutathione (experimental data)
RX+Glutathione = Halide + R-S-Glutathione (experimental data; R03522)
Naphthalene epoxide + Glutathione = (1R)-Hydroxy-(2R)-glutathionyl-1,2-dihydronaphthalene (experimental data; R07002)
(1S,2R)-Naphthalene 1,2-oxide + Glutathione = (1R)-Glutathionyl-(2R)-hydroxy-1,2-dihydronaphthalene (experimental data; R07003)
(1S,2R)-Naphthalene 1,2-oxide + Glutathione = (1S)-Hydroxy-(2S)-glutathionyl-1,2-dihydronaphthalene (experimental data; R07004)
1-Nitronaphthalene-7,8-oxide + Glutathione = 1-Nitro-7-hydroxy-8-glutathionyl-7,8-dihydronaphthalene (experimental data; R07023)
1-Nitronaphthalene-7,8-oxide + Glutathione = 1-Nitro-7-glutathionyl-8-hydroxy-7,8-dihydronaphthalene (experimental data; R07024)
1-Nitronaphthalene-5,6-oxide + Glutathione = 1-Nitro-5-hydroxy-6-glutathionyl-5,6-dihydronaphthalene (experimental data; R07025)
1-Nitronaphthalene-5,6-oxide + Glutathione = 1-Nitro-5-glutathionyl-6-hydroxy-5,6-dihydronaphthalene (experimental data; R07026)
Bromobenzene-3,4-oxide + Glutathione = 3,4-Dihydro-3-hydroxy-4-S-glutathionyl bromobenzene (experimental data; R07069)
Bromobenzene-2,3-oxide + Glutathione = 2,3-Dihydro-2-S-glutathionyl-3-hydroxy bromobenzene (experimental data; R07070)
Benzo[a]pyrene-4,5-oxide + Glutathione = 4,5-Dihydro-4-hydroxy-5-S-glutathionyl-benzo[a]pyrene (experimental data; R07083)
reaction R07084 (experimental data)
2,2-Dichloroacetaldehyde + Glutathione = S-(2,2-Dichloro-1-hydroxy)ethyl glutathione (experimental data; R07091)
reaction R07092 (experimental data)
reaction R07093 (experimental data)
reaction R07094 (experimental data)
reaction R07100 (experimental data)
reaction R07113 (experimental data)
reaction R07116 (experimental data)
reaction R08280 (experimental data)

Associated metabolites
Glutathione (PMID 17139284, 17016423, 14709161, 10592235); Naphthalene epoxide; (1R)-Hydroxy-(2R)-glutathionyl-1,2-dihydronaphthalene; (1S,2R)-Naphthalene 1,2-oxide; (1R)-Glutathionyl-(2R)-hydroxy-1,2-dihydronaphthalene; (1S)-Hydroxy-(2S)-glutathionyl-1,2-dihydronaphthalene; 1-Nitronaphthalene-7,8-oxide; 1-Nitro-7-hydroxy-8-glutathionyl-7,8-dihydronaphthalene; 1-Nitro-7-glutathionyl-8-hydroxy-7,8-dihydronaphthalene; 1-Nitronaphthalene-5,6-oxide; 1-Nitro-5-hydroxy-6-glutathionyl-5,6-dihydronaphthalene; 1-Nitro-5-glutathionyl-6-hydroxy-5,6-dihydronaphthalene; Bromobenzene-3,4-oxide; 3,4-Dihydro-3-hydroxy-4-S-glutathionyl bromobenzene; Bromobenzene-2,3-oxide; 2,3-Dihydro-2-S-glutathionyl-3-hydroxy bromobenzene; Benzo[a]pyrene-4,5-oxide; 4,5-Dihydro-4-hydroxy-5-S-glutathionyl-benzo[a]pyrene; Benzo[a]pyrene-7,8-diol; 7,8-Dihydro-7-hydroxy-8-S-glutathionyl-benzo[a]pyrene; Water; 2,2-Dichloroacetaldehyde; S-(2,2-Dichloro-1-hydroxy)ethyl glutathione; 1,1-Dichloroethylene epoxide; 2-(S-Glutathionyl)acetyl chloride; Hydrochloric acid; Chloroacetyl chloride; S-(2-Chloroacetyl)glutathione; 2-(S-Glutathionyl)acetyl glutathione; Trichloroethylene; S-(1,2-Dichlorovinyl)glutathione; 1,2-Dibromoethane; Hydrogen Ion; Glutathione episulfonium ion; Bromide; 2-Bromoacetaldehyde; S-(Formylmethyl)glutathione; Aldophosphamide; 4-Glutathionyl cyclophosphamide; 1-Chloro-2,4-dinitrobenzene

Pathways
Chemical carcinogenesis - DNA adducts (map05204); Drug metabolism - cytochrome P450 (map00982); Glutathione metabolism (map00480); Metabolism of xenobiotics by cytochrome P450 (map00980); Peroxisome (map04146)

Gene Ontology
Biological process: glutathione metabolic process
Cellular component: peroxisome; mitochondrial inner membrane
Component: periplasmic space; outer membrane-bounded periplasmic space; cell part
Function: catalytic activity; oxidoreductase activity; protein disulfide oxidoreductase activity; disulfide oxidoreductase activity; oxidoreductase activity, acting on a sulfur group of donors
Molecular function: glutathione peroxidase activity; glutathione transferase activity; protein disulfide oxidoreductase activity

References
PMID 15489334, PMID 19608861, PMID 11230166, PMID 11042152, PMID 14709161, PMID 14742434